Pathway: UMP biosynthesis via de novo pathway
Organism: Mycobacterium bovis (strain BCG / Tokyo 172 / ATCC 35737 / TMC 1019)

Class: Pyrimidine metabolism

Sub-pathway: (S)-dihydroorotate from bicarbonate
Step 2 of 3: Aspartate carbamoyltransferase catalytic subunit, gene pyrB (JTY_1416), UniProt C1AN25, EC 2.1.3.2
  carbamoyl phosphate + L-aspartate = N-carbamoyl-L-aspartate + phosphate + H(+) [RHEA:20013]
  Evidence for the pathway: by sequence model

Sub-pathway: orotate from (S)-dihydroorotate (quinone route)
Step 1 of 1: Dihydroorotate dehydrogenase (quinone), gene pyrD (JTY_2150), UniProt C1AQ55, EC 1.3.5.2
  (S)-dihydroorotate + a quinone = orotate + a quinol [RHEA:30187]
  Cofactors: FMN
  Location: Cell membrane; Peripheral membrane protein
  Function: Catalyzes the conversion of dihydroorotate to orotate with quinone as electron acceptor.
  Evidence for the pathway: by sequence model

Sub-pathway: UMP from orotate
Step 2 of 2: Orotidine 5'-phosphate decarboxylase, gene pyrF (JTY_1421), UniProt C1AN30, EC 4.1.1.23
  orotidine 5'-phosphate + H(+) = UMP + CO2 [RHEA:11596]
  Evidence for the pathway: by sequence model
